2-methyl-1,2-butanediol (cpd32422) in ModelSEED biochemistry

formula C5H12O2, charge 0, mass 104.149; SMILES CCC(C)(O)CO; InChIKey DOPZLYNWNJHAOS-UHFFFAOYSA-N

Synonyms: 2-methyl-butane-1,2-diol

MetaCyc CPD-19060

Formed in:
- NADPH + O2 + H+ + 2-methyl-2-butanol => H2O + NADP + 2-methyl-1,2-butanediol (rxn41236, EC 1.14.13.M41)
Consumed in:
- NAD + 2-methyl-1,2-butanediol <=> NADH + H+ + 2-hydroxy-2-methyl-butanal (rxn46274)